Pathway figure: Identification of Key Regulatory Pathways of Basidiocarp Formation in Pleurotus spp. Using Modeling, Simulation and System Biology Studies
Paper: Identification of Key Regulatory Pathways of Basidiocarp Formation in Pleurotus spp. Using Modeling, Simulation and System Biology Studies. Anupam Barh, et al. J Fungi (Basel). 2022 Oct;8(10):1073. PMC9604897, F6

Caption: Mapping of the fruiting mechanism pathway: visualization of complete network pathway to map hub nodes.
